# Fur regulon

Organism: Salmonella typhimurium LT2
Source: RegPrecise 3
Regulator type: Transcription factor
Regulation mode: repressor (activator)
Size: 55 genes in 29 operons
Method: comparative genomics reconstruction; positions are relative to the first gene's start codon

Regulated operons:
Operon ftnA
  Site: AATAATTAAATTTAATATT at -100 (score 4)
  ftnA (STM1935): ferritin
Operon foxA
  Site: GGTAATAATTCTTATTTAC at -26 (score 4.5)
  foxA (STM0364): TonB-dependent siderophore receptor
Operon iroN
  Sites: TTGAATGATAATTATTATC at -116 (score 4.8); GATAATTATTATCATTAGC at -110 (score 5.2)
  iroN (STM2777): TonB-dependent siderophore receptor
Operon sdiA
  Sites: ATTCATAATAATGATTATC at -44 (score 4.4); AATAATGATTATCAATATC at -38 (score 5.3)
  sdiA (STM1950): transcriptional regulator of ftsQAZ gene cluster (LuxR/UhpA family)
Operon yncD
  Site: GAGAATAATAATCATTATT at -179 (score 5.1)
  yncD (STM1587): TonB-dependent siderophore outer membrane receptor
Operon fur
  Site: TATAATGATACGCATTATC at -82 (score 4.9)
  fur (STM0693): ferric uptake transcription regulator
Operon feoA-feoB-yhgG
  Sites: GAagATagaAAcCATTcTC at -140 (score 3.5); AGAAACCATTCTCATTATC at -133 (score 4.5)
  feoA (STM3505): ferrous iron transport protein A
  feoB (STM3506): ferrous iron transport protein B
  yhgG (STM3507): ferrous iron transport protein C
Operon fepD-fepG-fepC
  Sites: GATAACGATAATTACTATC at -37 (score 4.8); GATAATTACTATCATTATC at -31 (score 5)
  fepD (STM0592): iron-enterobactin (enterochelin) ABC transporter membrane protein
  fepG (STM0591): iron-enterobactin (enterochelin) ABC transporter membrane protein
  fepC (STM0590): iron-enterobactin (enterochelin) ABC transport ATPase
Operon ybdA
  Sites: GATAATGATAGTAATTATC at -98 (score 4.9); GATAGTAATTATCGTTATC at -92 (score 4.8)
  ybdA (STM0593): enterobactin exporter EntS, MFS family
Operon fepB
  Sites: TATAATAATGATTATTATT at -160 (score 4.2); AATAATGATTATTATTTCT at -157 (score 4.6)
  fepB (STM0594): ferric enterobactin (enterochelin) binding protein; periplasmic component
Operon fhuA-fhuC-fhuD-fhuB
  Sites: GGTTATAATAATAATTATC at -56 (score 4.8); AATAATAATTATCGTTTAC at -50 (score 4.8)
  fhuA (STM0191): TonB-dependent siderophore receptor
  fhuC (STM0192): iron-hydroxamate transporter ATP-binding subunit
  fhuD (STM0193): iron-hydroxamate transporter substrate-binding subunit
  fhuB (STM0194): iron-hydroxamate transporter permease subunit
Operon fepA-entD
  Sites: ATTATTGATAACTATTTGC at -132 (score 4.1); GATAACTATTTGCATTTGC at -126 (score 4)
  fepA (STM0585): TonB-dependent siderophore receptor FepA
  entD (STM0584): enterochelin synthetase, component D (phoshpantetheinyltransferase)
Operon yjjZ
  Sites: GATATTGGTTATCATTATC at -37 (score 5.2); GGTTATCATTATCAATTCC at -31 (score 4.2)
  yjjZ (STM4552): putative membrane protein
Operon sufA-sufB-sufC-sufD-sufS-sufE
  Sites: TGAAGTGATAATCATTATC at -66 (score 4.7); GATAATCATTATCACTAAC at -60 (score 5.1)
  sufA (STM1369): scaffold protein for iron-sulfur cluster assembly
  sufB (STM1370): FeS assembly protein
  sufC (STM1371): FeS assembly ATPase
  sufD (STM1372): FeS assembly protein
  sufS (STM1373): Selenocysteine lyase
  sufE (STM1374): cysteine desulfuration protein
Operon hmsT-fhuF
  Sites: GGAATTGATAATGATAACC at -238 (score 4); GATAATGATAACCAATATC at -232 (score 5.1)
  hmsT (STM4551): diguanylate cyclase, involved in hemin storage
  fhuF (STM4550): ferric iron reductase involved in ferric hydroximate transport
Operon sitA-sitB-sitC-sitD
  Sites: GCAAATAAGAATTATTTTC at -99 (score 4.5); AAGAATTATTTTCATTTAT at -93 (score 4.2)
  sitA (STM2861): iron ABC transporter, periplasmic substrate-binding protein
  sitB (STM2862): ATP-binding protein for iron and manganese ABC transporter
  sitC (STM2863): iron ABC transporter, membrane protein
  sitD (STM2864): iron ABC transporter, membrane protein
Operon gpmA
  Sites: TATAATGAGAATTATTATC at -47 (score 5); GAGAATTATTATCATTACA at -41 (score 4.5)
  gpmA (STM0772): phosphoglyceromutase 1
Operon hemP
  Sites: ATTATTGATAATAATAATC at -47 (score 4.5); GATAATAATAATCATTGTG at -41 (score 4.7)
  hemP (STM1346): hemin uptake protein
Operon bfd-bfr
  Sites: TGTAATCATAACCATTCTC at -55 (score 4.6); CATAACCATTCTCATTTAC at -49 (score 4.3)
  bfd (STM3444): bacterioferritin-associated ferredoxin
  bfr (STM3443): bacterioferrin
Operon yhhY
  Sites: GGCAATAATAATCATTCTC at -119 (score 4.7); AATAATCATTCTCATTCGC at -113 (score 4.7)
  yhhY (STM3546): GCN5-related N-acetyltransferase
Operon yncE
  Site: AATAATGATTATTATTCTC at -103 (score 5.2)
  yncE (STM1586): putative receptor, ATP binding
Operon sodA
  Sites: GGCATTGATAATCATTTTC at -99 (score 4.7); GATAATCATTTTCAATATC at -93 (score 5)
  sodA (STM4055): manganese/iron superoxide dismutase
Operon entC-entE-entB-entA-ybdB
  Sites: AGAAATAATAATCATTATT at -170 (score 4.9); AATAATCATTATTATACAC at -164 (score 4.4)
  entC (STM0595): isochorismate synthetase, siderophore biosynthesis
  entE (STM0596): 2,3-dihydroxybenzoate-AMP ligase component of enterobactin synthase complex
  entB (STM0597): enterobactin synthetase component B (isochorismatase)
  entA (STM0598): 2,3-dihydro-2,3-dihydroxybenzoate dehydrogenase, enterochelin biosynthesis
  ybdB (STM0599): putative protein PaaI, possibly involved in aromatic compounds catabolism
Operon mntH
  Sites: GCACTTGATAATCATTATC at -68 (score 4.5); GATAATCATTATCAATAAA at -62 (score 4.8)
  mntH (STM2408): Mn2+/Fe2+ transporter, NRAMP family
Operon yqjH
  Site: AACAATCATTATCATTTAA at -62 (score 4.3)
  yqjH (STM3214): FAD-binding 9, siderophore-interacting domain protein
Operon dps
  Sites: TAAAATGAGAATTATTACC at -188 (score 4.4); TTTAATCAAAATAAATATT at -136 (score 4)
  dps (STM0831): DNA protection ferritin-like protein
Operon cirA
  Sites: TAAATTGATAATTATTATC at -201 (score 4.9); GATAATTATTATCGTTTGC at -195 (score 4.8)
  cirA (STM2199): TonB-dependent ferric iron-catecholate receptor
Operon exbB-exbD
  Site: AGTAATGAGAACGACTATC at -82 (score 4.1)
  exbB (STM3159): TonB-dependent siderophore transporter component ExbB
  exbD (STM3158): TonB-dependent siderophore transporter component ExbD
Operon iroB-iroC-iroD-iroE
  Sites: GATATTGGTAATTATTATC at -70 (score 4.9); GGTAATTATTATCATTCTC at -64 (score 5.1); TATTATCATTCTCATTAAC at -58 (score 4.5)
  iroB (STM2773): putative glycosyl transferase, related to UDP-glucuronosyltransferase
  iroC (STM2774): putative ABC transporter, ATPase and permease components
  iroD (STM2775): Similar to enterochelin esterase of E. coli (Fes)
  iroE (STM2776): putative hydrolase of the alpha/beta superfamily

Biological process: Iron homeostasis
Effector: Iron ion, (Fe2+)
Regulator family: FUR
Regulator locus tag: STM0693
Regulog: Fur - Enterobacteriales
